CCDC159 (Homo sapiens): relations recorded in Comparative Toxicogenomics Database

CCDC159 is affected by 17beta-estradiol [PMID 31614463]; 4,4'-sulfonyldiphenol [PMID 34979203]; Nicotine [PMID 23825647]; all-trans-retinoic acid [PMID 33167477]; benzo[a]pyrene [PMID 27901495]; butanal [PMID 26079696]; cisplatin [PMID 27392435]; ozone [PMID 35430440]; sodium arsenite [PMID 34032870]; sunitinib [PMID 31533062]; triclosan [PMID 30510588]; valproic acid [PMID 29154799].